COX23 (SGD:S000001158)
GO-CAM causal activity model. Organism: Saccharomyces cerevisiae S288C.

Annotated activities:
- COX23 acts in mitochondrial respiratory chain complex assembly [PMID 19703468]
- COX23 has no recorded molecular function [GO_REF:0000015]
Other statements:
- COX23 (located in cytoplasm) [PMID 14562095]
- COX23 (located in mitochondrion) [PMID 15145942]